Organism: Streptomyces coelicolor A3(2)
Source: Abasy Atlas

Activated targets (3):
- whiB (SCO3034), sporulation regulatory protein: strong evidence
- actII-4 (SCO5085), actinorhodin cluster activator protein: strong evidence
- redD (SCO5877), transcriptional regulator RedD: strong evidence

Regulon: hrdD regulon
Regulator gene: SCO3202
